Pathway: tRNA modification
Organism: Polaromonas sp. (strain JS666 / ATCC BAA-500)

Class: tRNA modification

Member: tRNA-cytidine(32) 2-sulfurtransferase, gene ttcA (Bpro_4089), UniProt Q124R0, EC 2.8.1.-
  cytidine(32) in tRNA + S-sulfanyl-L-cysteinyl-[cysteine desulfurase] + AH2 + ATP => 2-thiocytidine(32) in tRNA + L-cysteinyl-[cysteine desulfurase] + A + AMP + diphosphate + H(+) [RHEA:57048]
  Cofactors: Mg(2+), [4Fe-4S] cluster
  Location: Cytoplasm
  Evidence for the pathway: by sequence model
